Organism: Rattus norvegicus
Source: PhosphoSitePlus regulatory sites

Modified sites with a known effect (6):
- Y231 phosphorylation: LLPLRRGyIGVVNRS | domain Dynamin_M | function: molecular association, regulation; receptor internalization, altered; activity, inhibited; protein conformation | note: Y231/597F mutant Inhibits B2-AR internalization, and inhibited the isoproterenol mediated activation of ERK2.; Tyrosine phosphorylation promotes DYN1 self assembly. | PMID 12011079; 9880482
- Y354 phosphorylation: SGDQIDTyELSGGAR | domain Dynamin_M | function: molecular association, regulation; protein conformation | note: Tyrosine phosphorylation promotes DYN1 self assembly. | PMID 12011079
- Y597 phosphorylation: NTEQRNVyKDYRQLE | domain PH | function: molecular association, regulation; receptor internalization, altered; activity, inhibited; protein conformation | note: Y231/597F mutant Inhibits B2-AR internalization, and inhibited the isoproterenol mediated activation of ERK2.; Tyrosine phosphorylation promotes DYN1 self assembly. | PMID 12011079; 9880482
- S774 phosphorylation: SVPAGRRsPTSSPTP | function: molecular association, regulation | process: endocytosis, altered | protein binding: endophilin A1 (induced); PACSIN1 (induced); PACSIN1 (disrupted) | note: regulates synaptic vesicle endocytosis; required for activity-dependent bulk endocytosis (ADBE), but not clathrin-mediated endocytosis (CME) ; interaction essential for  synaptic vesicle endocytosis | PMID 16648848; 17437541; 20526333
- S778 phosphorylation: GRRSPTSsPTPQRRA | function: molecular association, regulation | process: endocytosis, altered | protein binding: endophilin A1 (induced); PACSIN1 (induced); PACSIN1 (disrupted) | note: regulates synaptic vesicle endocytosis; interaction essential for  synaptic vesicle endocytosis | PMID 16648848; 17437541
- S857 phosphorylation: ASPSRPEsPRPPFDL | function: molecular association, regulation; intracellular localization | protein binding: amphiphysin (disrupted) | PMID 22857010

Protein: Dnm1 (dynamin 1)
Protein type: EC 3.6.5.5; Hydrolase; Microtubule-binding; Motility/polarity/chemotaxis; Motor; Vesicle
UniProt: P21575
